TACC3: pathway-derived functional interactions
Reactome functional interaction network. Organism: Homo sapiens.

- TACC3 is acted on by [activation, same complex, shared input] AURKA.
- TACC3 is acted on by [activation] ILK.
- TACC3 is functionally linked, without direction, to [same complex, shared input] CKAP5, NDEL1, NOTCH3, NOTCH4.